Candidate Homo sapiens genes, from OCR of the figure and alias matching: FDFT1, KCNH2, CUZD1, MSMO1, KCNH6, ERG, SC5D, KCNH7

Caption: Proposed mechanism action of 10b against C albicans in the ergosterol biosynthetic pathway.
Paper: 2-Amino-nonyl-6-methoxyl-tetralin muriate inhibits sterol C-14 reductase in the ergosterol biosynthetic pathway. Rong-mei Liang, et al. Acta Pharmacol Sin. 2009 Dec;30(12):1709-1716. PMC4007502, F5
Pathway figure: Proposed mechanism action of 10b against C albicans in the ergosterol biosynthetic pathway
